LDH-FITC nanoparticle intracellular fate
Potential for Layered Double Hydroxides-Based, Innovative Drug Delivery Systems. Kai Zhang, et al. Int J Mol Sci. 2014 May;15(5):7409-7428. PMC4057680, F2

Schematic illustration of LDH-FITC nanoparticle intracellular fate. (A) TEM image of LDH-FITC nanoparticles; (B) CHO cells transfected with LDH-FITC nanoparticles; (C) Pumping protons into the endosome to facilitate acidification for subsequent proteolysis of nutrients, followed by an influx of chloride ions; (D) Acid-driven dissolution of LDH-FITC nanoparticles in the late endosome to buffer acidification and ions were released; (E) Entrance of water molecules to the endosome due to an increase in ionic strength, leading to osmotic swelling and endosome burst, which releases LDH-FITC nanoparticles into the cytoplasm. Step I. Adhesion of LDH-FITC nanoparticles to the cell membrane; II. Clathrin-mediated endocytosis; III. Endosomal changes; IV. Nuclear localization of LDH-FITC; V. Cytoplasmic distribution of LDH-FITC; VI. Lysosomal pathway; VII. Unspecific uptake through macropinocytosis; VIII–IX. Caveolae-mediated endocytosis; X. Microtubule directing thefreed LDH-FITC nanoparticles to the nucleus. (Cited with permission from Xu et al. [].)
